# STK25 (serine/threonine kinase 25)

Organism: Homo sapiens
Source: PhosphoSitePlus kinase-substrate dataset
Notation: residue and position, then seven residues on each side, with modifiable residues in lower case

Substrates (3):
- CCM2 (CCM2 scaffold protein): S384 GRGIITDsFGRHRRA in CCM2_C (in vitro)
- PDCD10 (programmed cell death 10): T43 VNLsAAQtLRAAFIk in DUF1241 (in vivo and in vitro); S39 ELERVNLsAAQtLRA in DUF1241 (in vivo and in vitro)
- PRKAR1A (protein kinase cAMP-dependent type I regulatory subunit alpha): S83 DsREDEIsPPPPNPV (in vivo and in vitro); S77 kAGtRtDsREDEIsP (in vivo and in vitro)
